Organism: Bacillus subtilis 168
Source: SubtiWiki

Genes in order:
1. maf (BSU_28050): nucleotide pyrophosphatase
2. radC (BSU_28040): probable DNA repair protein
3. mreB (BSU_28030): cell shape-determining protein
4. mreC (BSU_28020): cell shape-determining protein
5. mreD (BSU_28010): cell shape-determining protein
6. minC (BSU_28000): cell-division inhibitor
7. minD (BSU_27990): cell division inhibitor

Activated by: comK
Sigma factor: sigA, sigM

Operon: maf to minD operon
